EC 1.14.14.151: premnaspirodiene oxygenase

Other names: CYP71D55; HPO; Hyoscymus muticus premnaspirodiene oxygenase
Class: Oxidoreductases (EC 1.-.-.-) > Acting on paired donors, with incorporation or reduction of molecular oxygen. The oxygen incorporated need not be derived from O2 (EC 1.14.-.-) > With reduced flavin or flavoprotein as one donor, and incorporation of one atom of oxygen (EC 1.14.14.-)
Reaction catalysed:
- (-)-vetispiradiene + 2 reduced [NADPH--hemoprotein reductase] + 2 O2 = solavetivone + 2 oxidized [NADPH--hemoprotein reductase] + 3 H2O + 2 H(+)
Rhea reactions: (-)-vetispiradiene + 2 reduced [NADPH--hemoprotein reductase] + 2 O2 = solavetivone + 2 oxidized [NADPH--hemoprotein reductase] + 3 H2O + 2 H(+) (RHEA:32455); (+)-valencene + 2 reduced [NADPH--hemoprotein reductase] + 2 O2 = (+)-nootkatone + 2 oxidized [NADPH--hemoprotein reductase] + 3 H2O + 2 H(+) (RHEA:57660); (+)-5-epi-aristolochene + reduced [NADPH--hemoprotein reductase] + O2 = 2beta-hydroxy-5-epi-aristolochene + oxidized [NADPH--hemoprotein reductase] + H2O + H(+) (RHEA:57672); 4-epi-eremophilene + reduced [NADPH--hemoprotein reductase] + O2 = 4-epi-eremophilene-2beta-ol + oxidized [NADPH--hemoprotein reductase] + H2O + H(+) (RHEA:57676)
Comments:
- A cytochrome P450 (heme-thiolate) protein.
- The enzyme from the plant Hyoscymus muticus also hydroxylates valencene at C-2 to give the alpha-hydroxy compound, nootkatol, and this is converted into nootkatone.
- 5-Epiaristolochene and epieremophilene are hydroxylated at C-2 to give a 2beta-hydroxy derivatives that are not oxidized further.
- Formerly EC 1.14.13.121.
Cofactors recorded on its proteins: heme (1)

Swiss-Prot proteins (1 in 1 organisms):
- Hyoscyamus muticus (Egyptian henbane): CYP71D55 (A6YIH8)
